References for The Clostridium perfringens Enterotoxin (CPE) Family (TC 1.C.59)

Benz, R. and M.R. Popoff. (2018). Enterotoxin: The Toxin Forms Highly Cation-Selective Channels in Lipid Bilayers. Toxins (Basel) 10:.
Briggs, D.C., C.E. Naylor, J.G. Smedley, 3rd, N. Lukoyanova, S. Robertson, D.S. Moss, B.A. McClane, and A.K. Basak. (2011). Structure of the food-poisoning Clostridium perfringens enterotoxin reveals similarity to the aerolysin-like pore-forming toxins. J. Mol. Biol. 413: 138-149.
Freedman, J.C., M.R. Hendricks, and B.A. McClane. (2017). The Potential Therapeutic Agent Mepacrine Protects Caco-2 Cells against Enterotoxin Action. mSphere 2:.
Kitadokoro, K., K. Nishimura, S. Kamitani, A. Fukui-Miyazaki, H. Toshima, H. Abe, Y. Kamata, Y. Sugita-Konishi, S. Yamamoto, H. Karatani, and Y. Horiguchi. (2011). Crystal structure of Clostridium perfringens enterotoxin displays features of β-pore-forming toxins. J. Biol. Chem. 286: 19549-19555.
Leone P., Bebeacua C., Opota O., Kellenberger C., Klaholz B., Orlov I., Cambillau C., Lemaitre B. and Roussel A. (2015). X-ray and Cryo-electron Microscopy Structures of Monalysin Pore-forming Toxin Reveal Multimerization of the Pro-form. J Biol Chem. 290(21):13191-201.
Pahle, J., J. Aumann, D. Kobelt, and W. Walther. (2015). Oncoleaking: Use of the Pore-Forming Clostridium perfringens Enterotoxin (CPE) for Suicide Gene Therapy. Methods Mol Biol 1317: 69-85.
Singh, U., L.L. Mitic, E.U. Wieckowski, J.M. Anderson and B.A. McClane (2001). Comparative biochemical and immunocytochemical studies reveal differences in the effects of Clostridium perfringens enterotoxin on polarized CaCo-2 cells versus vero cells. J. Biol. Chem. 276: 33402-33412.
Veshnyakova, A., J. Protze, J. Rossa, I.E. Blasig, G. Krause, and J. Piontek. (2010). On the Interaction of Clostridium perfringens Enterotoxin with Claudins. Toxins (Basel) 2: 1336-1356.
Walther, W., S. Petkov, O.N. Kuvardina, J. Aumann, D. Kobelt, I. Fichtner, M. Lemm, J. Piontek, I.E. Blasig, U. Stein, and P.M. Schlag. (2012). Novel Clostridium perfringens enterotoxin suicide gene therapy for selective treatment of claudin-3- and -4-overexpressing tumors. Gene Ther 19: 494-503.